One lipid class (a kind of beta-D-galactosyl-(1->3)-N-acetyl-beta-D-galactosaminyl-(1->4)-(SO3)-3-beta-D-galactosyl-(1->4)-beta-D-glucosyl-(11')-ceramide(1-)), from SwissLipids.
SMILES: O[C@H]1[C@H](O[C@@H](O[C@@H]2[C@H]([C@H](O[C@@H]3[C@H](OS(=O)(=O)[O-])[C@H]([C@H](O[C@@H]4[C@H](O[C@@H](OC[C@@H]([C@@H](/C=C/CCCCCCCCCCCCC)O)NC(=O)*)[C@@H]([C@H]4O)O)CO)O[C@@H]3CO)O)O[C@H](CO)[C@@H]2O)NC(C)=O)[C@@H]([C@H]1O)O)CO

Name of this entry: Ganglioside SM1a(d18:1(4E)).